Left side:
- 12-hydroperoxy-(10E,14Z,17Z)-eicosatrienoate [12-HPETrE(1−)]: CHEBI:194415; formula C20H33O4, charge -1; SMILES CC/C=C\C/C=C\CC(/C=C/CCCCCCCCC(=O)[O-])OO
Right side:
- 10,11-epoxy-12-hydroxy-(14Z,17Z)-eicosadienoate [10(11)-epoxy-12-hydroxy-(14Z,17Z)-icosadienoate(1−)]: CHEBI:194410; formula C20H33O4, charge -1; SMILES CC/C=C\C/C=C\CC(O)C1OC1CCCCCCCCC(=O)[O-]
Reaction SMILES (left to right): CC/C=C\C/C=C\CC(/C=C/CCCCCCCCC(=O)[O-])OO>>CC/C=C\C/C=C\CC(O)C1OC1CCCCCCCCC(=O)[O-]
Status: approved, chemically balanced.

Enzymes curated in Swiss-Prot (1 proteins, 1 organisms):
- Pyricularia oryzae (strain 70-15 / ATCC MYA-4617 / FGSC 8958) (Rice blast fungus) (Magnaporthe oryzae): MGG_10859, Bifunctional dioxygenase (DOX)-epoxy alcohol synthase (EAS) (G4N2X9; physiological direction left-to-right; experimental; PMID:25121983)

Literature: PMID:25121983

These participants make up RHEA:75707: 12-hydroperoxy-(10E,14Z,17Z)-eicosatrienoate = 10,11-epoxy-12-hydroxy-(14Z,17Z)-eicosadienoate
